Organism: Homo sapiens
EC: 2.7.11.24
General function: Involved in MAP kinase activity
Specific function: Phosphorylates microtubule-associated protein 2 (MAP2). May promote entry in the cell cycle
Domains: Pkinase (PF00069)

Associated metabolites
Magnesium; Adenosine triphosphate; ADP

Gene Ontology
Function: adenyl ribonucleotide binding; catalytic activity; protein kinase activity; protein serine/threonine kinase activity; receptor signaling protein serine/threonine kinase activity; map kinase activity; binding; transferase activity; transferase activity, transferring phosphorus-containing groups; kinase activity; nucleoside binding; purine nucleoside binding; atp binding; adenyl nucleotide binding
Process: metabolic process; cellular metabolic process; protein amino acid phosphorylation; phosphorylation; phosphate metabolic process; phosphorus metabolic process

References
PMID 15489334, PMID 18669648, PMID 19369195, PMID 17974005, PMID 17344846, PMID 7969157, PMID 8875998

Protein: Mitogen-activated protein kinase 6 (gene MAPK6, UniProt Q16659, HMDBP01527, locus 15q21); also called ERK-3, Extracellular signal-regulated kinase 3, MAP kinase 6, MAP kinase isoform p97, MAPK 6, p97-MAPK